Automatic matches of the figure's words to Homo sapiens gene names (unchecked): IFNR, MYD88, IRF3

Caption: IFN-related signaling pathways modulated by OncoTherad, zinc, vitamin D and glutamine during viral infections. (A) Viral PAMPs are recognized by TLRs, triggering signaling pathways mediated by TRIF and MyD88. The TRIF/IRF3 pathway activates the expression of IFNs that, when interacting with their receptors, activate the JAK/STAT pathway and the expression of genes with important antiviral functions. On the other hand, the MyD88/NF-κB pathway is responsible for the expression of pro-inflammatory genes, such as cytokines, which, when in excess, contribute to the cytokine storm characterized by uncontrolled inflammation. SARS-CoV-2 is known for inducing cytokine storm associated with severe forms of COVID-19, as well as for inhibiting the production of IFNs and evading the IFN-related antiviral defense system. (B) The compounds OncoTherad, zinc, vitamin D and glutamine can contribute to the organism's antiviral defenses by several mechanisms: OncoTherad increases the TLR4/TRIF/IRF3/INF signaling pathway; zinc inhibits viral replication, activates STAT1, stimulates IFN production and induces the antiviral responses mediated by IFN-stimulated genes; vitamin D inhibits NF-κB and the expression of its pro-inflammatory target genes, as well as stimulates immune cells and the expression of catelicidin with antiviral activity; and glutamine is essential for the proliferation of immune cells and the production of IFN. Together, these compounds can help to attenuate inflammation associated with the cytokine storm and to increase the organism's antiviral status. The green arrows represent activation, the red truncated lines indicate inhibition and the blue arrows indicate activation of gene expression. Glu, glutamine; IFN, interferon; IFNr, interferon receptor; JAK/STAT, Janus-activated kinase/signal transducer and activator of transcription proteins; MyD88, myeloid differentiation factor 88; NF-κB, nuclear factor-κB; PAMP, pathogen-associated molecular pattern; TLR, Toll-like receptor; TRIF, Toll/IL-1 receptor domain-containing adaptor inducing IFN-β; VitD, vitamin D; Zn, zinc.
Paper: Vitamin D, zinc and glutamine: Synergistic action with OncoTherad immunomodulator in interferon signaling and COVID-19 (Review). José João Name, et al. Int J Mol Med. 2021 Mar;47(3):11. PMC7834962, F1
Pathway figure: IFN-related signaling pathways modulated by OncoTherad, zinc, vitamin D and glutamine during viral infections
